Disease: Polymicrogyria
KEGG disease H00271
Category: Congenital malformation

Polymicrogyria (PMG) is a malformation of cortical development characterized by an excessive number of small gyri with abnormal lamination.

## Genes
  (BFPP/BFPR) ADGRG1 (adhesion G protein-coupled receptor G1)
  (BTOP) FIG4 (FIG4 phosphoinositide 5-phosphatase)
  (PMGYCHA) PI4KA (phosphatidylinositol 4-kinase alpha)
  (PMGEDSV) COL3A1 (collagen type III alpha 1 chain)

## Pathways
  Cytoskeleton in muscle cells (hsa04820)
  Inositol phosphate metabolism (hsa00562)

## Networks
  Cytoskeleton in muscle cells (nt06539)
  Lysosome (nt06551)

## Parent group
  Neuronal migration disorder

## Subgroups
  Bilateral frontoparietal polymicrogyria (BFPP/CDCBM14A)
  Bilateral perisylvian polymicrogyria, autosomal recessive (BPPR/CDCBM14B)
  Bilateral temporooccipital polymicrogyria (BTOP)
  Polymicrogyria, perisylvian, with cerebellar hypoplasia and arthrogryposis (PMGYCHA)
  Polymicrogyria with or without vascular-type EDS (PMGEDSV)

## Classification
  Human diseases in ICD-11 classification > 20 Developmental anomalies > Structural developmental anomalies primarily affecting one body system > Structural developmental anomalies of the nervous system > LA05  Cerebral structural developmental anomalies
  Pathway-based classification of diseases > Cellular processes > nt06551  Lysosome
  Pathway-based classification of diseases > Cellular processes > nt06539  Cytoskeleton in muscle cells

## Comment
  BFPP and BFPR are also known as complex cortical dysplasia with other brain malformations (CDCBM14A/14B). Please refer to the entry of CDCBM [DS:H01881].

## Cross-references
  ICD-11: LA05.50
  MeSH: D054220
  OMIM: 612691 616531 618343

## References
  Guerrini R et al. Abnormal development of the human cerebral cortex: genetics, functional consequences and treatment options. Trends Neurosci 31:154-62 (2008) doi:10.1016/j.tins.2007.12.004
  Jansen A and Andermann E. Genetics of the polymicrogyria syndromes. J Med Genet 42:369-78 (2005) PMID:15863665 [BFPP/ BFPR]
  Baulac S et al. Role of the phosphoinositide phosphatase FIG4 gene in familial epilepsy with polymicrogyria. Neurology 82:1068-75 (2014) PMID:24598713 [BTOP]
  Pagnamenta AT et al. Germline recessive mutations in PI4KA are associated with perisylvian polymicrogyria, cerebellar hypoplasia and arthrogryposis. Hum Mol Genet 24:3732-41 (2015) PMID:25855803 [PMGYCHA]
  Horn D et al. Biallelic COL3A1 mutations result in a clinical spectrum of specific structural brain anomalies and connective tissue abnormalities. Am J Med Genet A 173:2534-2538 (2017) PMID:28742248 [PMGEDSV]
